MNXR168184: tRNA pseudouridine(31) synthase

Reaction: uridine(31) in tRNA (MNXM1089915) = pseudouridine(31) in tRNA (MNXM1089916)
Not balanced or not checked.
EC numbers: 5.4.99.42 (tRNA pseudouridine(31) synthase)

The same reaction in each source database:
- Rhea 42552: uridine(31) in tRNA = pseudouridine(31) in tRNA
